Subunit: EBF3
Organism: Homo sapiens

Complexes listed under this subunit:
1. EBF3 x2 [PDB; PDB:3n50, PDB:3muj]